Chromans
Homo sapiens, Comparative Toxicogenomics Database, MeSH D002839

Chromans analog results in decreased activity of protein:
- AR, ESR1, ESR2 (PMID 15737489)
